Pathway figure: Profile of crosstalk between glucose and lipid metabolic disturbance and diabetic cardiomyopathy: Inflammation and oxidative stress
Paper: Profile of crosstalk between glucose and lipid metabolic disturbance and diabetic cardiomyopathy: Inflammation and oxidative stress. Meng-Yuan Chen, et al. Front Endocrinol (Lausanne). 2022;13:983713. PMC9521548, F1

Caption: The scheme of glucose and lipid metabolism disorder in the diabetic heart contributing to diabetic cardiomyopathy. Diabetes-induced insulin dysfunction and insulin resistance cause the increase in fatty acid uptake characterized by up-regulation of fatty acid β-oxidation and lipid accumulation and the decrease in glucose uptake accompanying with hyperglycemia and down-regulation of pentose phosphate pathway and glycolytic pathway in the cardiomyocyte. Up-regulation of fatty acid β-oxidation further promotes the inhibition of glycolytic pathway and pyruvate oxidation, and increases lipid intermediates and lipotoxicity. These metabolic alterations in diabetes ultimately cause oxidative stress, further insulin resistance, and cardiac hypertrophy, which aggravates the development of diabetic cardiomyopathy. NADPH, reduced form of nicotinamide adenine dinucleotide phosphate; GSH, reduced glutathione.
